Organism: Pagrus major (Red seabream) (Chrysophrys major)

Member: SUMO-conjugating enzyme UBC9, gene ube2i, UniProt Q6Y1Z4, EC 2.3.2.-
  Location: Nucleus
  Function: Accepts the ubiquitin-like proteins SUMO1, SUMO2 and SUMO3 from the UBLE1A-UBLE1B E1 complex and catalyzes their covalent attachment to other proteins with the help of an E3 ligase such as RANBP2 or CBX4. Essential for nuclear architecture and chromosome segregation.

Pathway: protein sumoylation (protein modification) in Pagrus major (Red seabream) (Chrysophrys major).
